Organism: Homo sapiens
Source: CollecTRI2
Regulator class: candidate transcription cofactor
Content: signed links from curated resources and from text mining of abstracts (ExTRI2); counts in brackets are statements of an increase or a decrease

Activated targets (2):
- FSTL1 (follistatin like 1): ExTRI2; PMID 31719209
- TLR4 (toll like receptor 4): ExTRI2; PMID 31719209

Repressed targets (2):
- GATA3 (GATA binding protein 3): ExTRI2 (1 up, 1 down); PMID 37672715
- ACTA2 (actin alpha 2, smooth muscle): ExTRI2; PMID 37672715

Regulator: PWWP2A (PWWP domain containing 2A)
